Published model iCB925: Porphyrin and chlorophyll metabolism
Organism: an organism that the file does not name
2 reactions and 2 genes.
The model file names no subsystems; reactions are grouped by the subsystem or pathway that their identifiers have in BiGG, VMH, KEGG or MetaCyc, so a group may be only a fragment of its pathway.

1. Cob(I)yrinic acid a,c-diamide adenosyltransferase (CYRDAAT), EC 2.5.1.17
   atp + co1dam + h => adcobdam + pppi  (cytoplasm)
   Genes: Cbei_1263

2. Uroporphyrinogen decarboxylase (uroporphyrinogen I) (UPPDC2), EC 4.1.1.37
   4 h + uppg1 => 4 co2 + cpppg1  (cytoplasm)
   Genes: Cbei_0709

Genes: Cbei_1263, Cbei_0709